Regulated operon: yvtA
Organism: Bacillus subtilis 168
Source: DBTBS 4.1

Genes
Genes Synonyms Direction Genome position Function COG ID
yvtA yvtB, htrB, yvtB - 3383097..3384473

 

Operon evidence: upstream and downstream genes are on the opposite strand
Reference:

Promoters

Binding factor Regulation Location Absolute position Binding seq.(cis-element) Experimental evidence
CssR Positive ND ND ND Darmon E, et al. (2002): RG

Terminator

Terminator sequence Absolute position Position from stop codon Free energy [kcal/mol] Downstream of
AAAAAGCTGAACCCGATTAAGGTTCAGCTTTTTTGTTACCCTA
     >>>>>>>>       <<<<<<<<
3384034..3384056
-959..-937
-14.0
yvtA
